Relations of Homo sapiens OPLAH in HumanCyc, through Pathway Commons
Pathway Commons derived these pairs by rule from the database's reactions. Any PMIDs belong to those reactions, and may not test the pair.

OPLAH catalyses a step that follows the step catalysed by CHAC1 [PMID 9516961, 19109178, 21651516, 23430506, 25931127, 27913623]; CHAC2 [PMID 9516961, 19109178, 21651516, 23430506, 25931127, 27913623].
OPLAH catalyses a step that precedes the step catalysed by ABAT [PMID 21651516]; EARS2 [PMID 21651516]; EPRS1 [PMID 8188258, 9516961, 21651516]; FPGS [PMID 1409616, 8662720, 9516961, 9751079, 10777604, 21651516]; GAD1 [PMID 1924293, 8088791, 9516961, 9751079, 10673368, 14691540 and 3 more]; GAD2 [PMID 1924293, 8088791, 9516961, 9751079, 10673368, 14691540 and 3 more]; GLUL [PMID 8551033, 9359847, 9516961, 9751079, 16267323, 18005987 and 2 more]; GOT1 [PMID 2225456, 3346220, 6930651, 7113743, 7460273, 9751079 and 3 more]; GOT1L1 [PMID 21651516]; GPT [PMID 1931970, 9119391, 9516961, 9751079, 11863375, 21651516]; GPT2 [PMID 9751079, 11863375, 21651516]; NAGS [PMID 7126172, 21651516]; PSAT1 [PMID 9516961, 9751079, 12633500, 21651516]; RIMKLA [PMID 9516961, 20657015, 21454531, 21644997, 21651516]; SLC17A6 [PMID 8632143, 9516961, 9751079, 11432869, 11698620, 12151341 and 3 more]; SLC17A7 [PMID 8632143, 9516961, 9751079, 11001057, 11432869, 11698620 and 5 more]; SLC17A8 [PMID 8632143, 9516961, 9751079, 11432869, 11698620, 12151341 and 4 more]; SLC3A2 [PMID 7358676, 9516961, 9751079, 11417227, 14770310, 15151999 and 1 more]; SLC7A11 [PMID 7358676, 9516961, 9751079, 11417227, 14770310, 15151999 and 1 more].